MNXR158846: HMR 7181

Reaction: (GalNAc)1 (GlcNAc)1 (Ser/Thr)1 + UDP-alpha-D-galactose = (Gal)1 (GalNAc)1 (GlcNAc)1 (Ser/Thr)1 + UDP
Not balanced or not checked.
Compounds:
- (GalNAc)1 (GlcNAc)1 (Ser/Thr)1 (MNXM1092270; biggM:M01871)
- UDP-alpha-D-galactose (MNXM1104754; chebi:66914), C15H22N2O17P2, charge -2, SMILES O=C1C=CN([C@@H]2O[C@H](COP(=O)([O-])OP(=O)([O-])O[C@H]3O[C@H](CO)[C@H](O)[C@H](O)[C@H]3O)[C@@H](O)[C@H]2O)C(=O)N1
- (Gal)1 (GalNAc)1 (GlcNAc)1 (Ser/Thr)1 (MNXM1092271; biggM:M01872)
- UDP (MNXM1102128; chebi:58223), C9H11N2O12P2, charge -3, SMILES O=C1C=CN([C@@H]2O[C@H](COP(=O)([O-])OP(=O)([O-])[O-])[C@@H](O)[C@H]2O)C(=O)N1

The same reaction in each source database:
- BiGG HMR_7181 (HMR 7181): UDP C9H11N2O12P2 + (Gal)1 (GalNAc)1 (GlcNAc)1 (Ser/Thr)1 = UDPgalactose + (GalNAc)1 (GlcNAc)1 (Ser/Thr)1
